POU2F1 (POU class 2 homeobox 1)
Signalling relations curated in SPIKE. Organism: Homo sapiens.

- Member of: SNAPc:Oct-1:Staf:Type 3 Promoter Complex (complex)
- Upstream: GAPDH activates (+) the regulation of H2B by POU2F1 by physical interaction, acting on POU2F1 [Zheng 2003, PMID 12887926]
- Downstream: POU2F1 activates (+) H2B by transcription regulation, acting on H2BC11 [Zheng 2003, PMID 12887926]
- Interacts with: HCFC1 (Y2H) [PMID 17145710]; AR (IP) [PMID 11096094, 16713569]; RXRA (IP) [PMID 16189514]; SP1 (IP) [PMID 16713569, 19070619]; TBP (IP) [PMID 16713569]; TEAD1 [PMID 8423815]; XRCC6 (IP) [PMID 16189514]; NFYA (IP) [PMID 16189514]; MNAT1 (IP) [PMID 16189514]; BARD1 (IP) [PMID 16713569]; HMGB2 (IP) [PMID 16189514]; RARA [PMID 10480874]; RELA (IP) [PMID 16189514]